L-proline degradation
Source: HumanCyc, through Pathway Commons. Organism: Homo sapiens.
The pairs below are inferred automatically from reactions and complexes. Any citations are for those, not for the pair itself.

Relations between its molecules:
- Each of 1-(3-methoxyphenyl)-2-[(1-methyl-2-imidazolyl)thio]ethanone, 3-hydroxybenzaldehyde, 4-hydroxybenzaldehyde, Htris, gamma-aminobutyric acid zwitterion affects ALDH4A1 [PMID 3944130, 8621661, 22516612].
- Each of L-glutamate(1-), NADH(2-) affects ALDH4A1 [PMID 2803253, 3944130, 8621661, 22516612].
- L-glutamic 5-semialdehyde zwitterion is consumed under control of ALDH4A1 [PMID 3944130, 8621661, 9700195, 22516612].
- L-proline zwitterion is consumed under control of PRODH [PMID 11280728, 15662599, 22333530].
- (S)-1-pyrroline-5-carboxylate is used to produce L-glutamic 5-semialdehyde zwitterion.
- L-glutamic 5-semialdehyde zwitterion is used to produce (S)-1-pyrroline-5-carboxylate; L-glutamate(1-) [PMID 3944130, 8621661, 9700195].
- L-proline zwitterion is used to produce (S)-1-pyrroline-5-carboxylate [PMID 15662599].
- ALDH4A1 controls production of L-glutamate(1-) [PMID 454616, 2088925, 3944130, 8621661, 9700195, 15663181 and 1 more].
- PRODH controls production of (S)-1-pyrroline-5-carboxylate [PMID 11280728, 15662599, 22333530].

Genes (2): ALDH4A1, PRODH
Small molecules (10): (S)-1-pyrroline-5-carboxylate; 1-(3-methoxyphenyl)-2-[(1-methyl-2-imidazolyl)thio]ethanone; 3-hydroxybenzaldehyde; 4-hydroxybenzaldehyde; Htris; L-glutamate(1-); L-glutamic 5-semialdehyde zwitterion; L-proline zwitterion; NADH(2-); gamma-aminobutyric acid zwitterion